CCNI (cyclin I)
Signalling relations curated in SPIKE. Organism: Homo sapiens.

- Interacts with: CEP63 (Y2H) [PMID 17145710]